# CALM2
Organism: Homo sapiens
Identifier: P0DP24
Protein name: Calmodulin-2

Regulation collected from pathway and interaction resources:
1. EGFR (Epidermal growth factor receptor) inhibits (majority of sources) or activates CALM2 [BEL-Large-Corpus, HPRD, HPRD-phos, InnateDB, IntAct, Lit-BM-17, PhosphoPoint, PhosphoSite, SIGNOR, Sparser, Wang, iPTMnet, phosphoELM; PMID 12153558, 16497976, 17016520, 17287340, 17389395, 18578522, 18669648, 18707149, 19901323, 20068231, 16799092, 14960328, 20029029, 24658140, 15592455, 2843348, 7925415, 8639568, 25402006, 15212693, 15866726, 3415247]
2. INSR (Insulin receptor) inhibits CALM2 [HPRD, HPRD-phos, PhosphoPoint, PhosphoSite, SIGNOR, iPTMnet, phosphoELM; PMID 12153558, 16497976, 17016520, 17287340, 17389395, 18578522, 18669648, 18707149, 19901323, 20068231, 8639568, 15592455, 2843348, 7925415, 3415247]
3. MAP3K7 (Mitogen-activated protein kinase kinase kinase 7) acts on CALM2 [ACSN, PhosphoPoint; PMID 11274345, 11796223, 14741051, 15036616, 17593948, 18235236, 18855897, 19136967, 19608982, 2550447]
4. CCP110 (Centriolar coiled-coil protein of 110 kDa) activates CALM2 [IntAct, Lit-BM-17, SIGNOR; PMID 16760425, 17719545, 18694559, 26638075, 27173435]
5. MYLK (Myosin light chain kinase, smooth muscle) acts on CALM2 [Lit-BM-17, REACH; PMID 1519061, 7947686, 8806714]
6. CAMK4 (Calcium/calmodulin-dependent protein kinase type IV) activates CALM2 [DIP, Wang; PMID 20668654]
7. CSNK2A1 (Casein kinase II subunit alpha) acts on CALM2 [PhosphoSite, phosphoELM; PMID 92065884]
8. CSNK2A2 (Casein kinase II subunit alpha') acts on CALM2 [PhosphoPoint, PhosphoSite, phosphoELM; PMID 92065884]
9. DRD2 (Dopamine receptor D2) acts on CALM2 [Cellinker; PMID 19632986]
10. JAK2 (Tyrosine-protein kinase JAK2) activates (majority of sources) or inhibits CALM2 [REACH, Wang; PMID 19341767]
11. MYC (Myc proto-oncogene protein) inhibits CALM2 [SPIKE; PMID 17093053]
12. Signalling regulators without a cited paper, each activates CALM2: CHRNE, INPP5J, PDGFRA, PLCB1, PLCG1 [Cui2007, Wang]; EGF, MTOR [Wang]
13. Signalling regulators without a cited paper, each acts on CALM2: CHUK, IKBKB, IKBKE, MAP3K1, MAP3K14, MAP3K3, RIPK2, RIPK3, TBK1 [PhosphoPoint]
14. Signalling regulators without a cited paper, each activates (majority of sources) or inhibits CALM2: IFNG, IFNGR1, JAK1 [Wang]
15. Signalling regulators without a cited paper, each inhibits CALM2: PPP1CA, PPP1CB, PPP1CC, PPP1R3A, PPP1R3B, PPP1R3C, PPP1R3D [Wang]
16. AR (Androgen receptor) regulates transcription of CALM2 [HTRIdb; PMID 20610535]
17. FOXP3 (Forkhead box protein P3) regulates transcription of CALM2 [HTRIdb; PMID 20554955]
18. Phosphorylation at Thr80 by CSNK2A1 [KEA, PhosphoSite, phosphoELM; PMID 92065884]; CSNK2A2 [KEA, phosphoELM; PMID 92065884]
19. Phosphorylation at Tyr100 by EGFR [BEL-Large-Corpus, HPRD, KEA, PhosphoSite, SIGNOR, Sparser, phosphoELM; PMID 12153558, 16497976, 17016520, 17287340, 17389395, 18578522, 18669648, 18707149, 19901323, 20068231, 15592455, 2843348, 7925415, 8639568, 15212693, 15866726, 3415247]; INSR [HPRD, KEA, PhosphoSite, SIGNOR, phosphoELM; PMID 12153558, 16497976, 17016520, 17287340, 17389395, 18578522, 18669648, 18707149, 19901323, 20068231, 15592455, 2843348, 7925415, 8639568, 3415247]
20. Phosphorylation at Ser102 by CSNK2A1 [KEA, phosphoELM; PMID 92065884]; CSNK2A2 [KEA, phosphoELM; PMID 92065884]
21. Phosphorylation at Tyr139 by INSR [HPRD, KEA; PMID 8639568]
22. Binding partners, no direction known: CALD1 [HPRD, SPIKE; PMID 11736632, 16189514]; CLTA [CA1, Cui2007, Wang; PMID 7836475]; EDF1 [HPRD, SPIKE; PMID 10816571, 16189514]; FKBP8 [InnateDB, Lit-BM-17; PMID 17942410, 15990872, 17379601]; GAP43 [DIP, SPIKE; PMID 8872303, 16189514]; H2AX [Lit-BM-17, SPIKE; PMID 16522924, 20000738]; IQCB1 [HPRD, IntAct, Lit-BM-17; PMID 15723066, 21602787, 23446637, 21565611, 27173435]; IQCN [HPRD, IntAct, SPIKE; PMID 16189514, 25416956]; KCNH1 [IntAct, Lit-BM-17; PMID 10880439, 16478480, 20708613]; KCNQ2 [HPRD, SPIKE; PMID 12032157, 16189514]; MRPL20 [HPRD, SPIKE; PMID 16169070]; MYO10 [DOMINO, ELM; PMID 18570893, 20731332]; MYO6 [HPRD, SPIKE; PMID 16169070, 15037754]; MYRIP [CA1, Cui2007, Wang; PMID 10336484, 1469047]; NEUROD1 [HPRD, SPIKE; PMID 10757985, 16189514]; NOS2 [InnateDB, Lit-BM-17, Wang; PMID 19358819, 22486744, 23438482]; PPEF1 [HPRD, Lit-BM-17, SPIKE; PMID 12051765, 16189514]; PPEF2 [HPRD, Lit-BM-17; PMID 12051765]; RAB3B [HPRD, SPIKE; PMID 11741295, 16189514]; RALB [Lit-BM-17, SPIKE; PMID 12034722, 16189514]; SCN5A [DIP, ELM, HINT, IntAct, Lit-BM-17; PMID 16505387, 22705208, 21167176, 31072926, 11807557, 22331908, 25232683, 15746172]; SLC9A1 [Lit-BM-17, Wang; PMID 12626508, 12809501]; TCF4 [HPRD, SPIKE; PMID 10757985, 16189514]; TSC2 [InnateDB, Lit-BM-17; PMID 11811958, 15851513]

Intercellular roles and location: adhesion, cell adhesion, intracellular, plasma membrane
NetPath pathways: Epidermal growth factor receptor (EGFR); Thymic stromal lymphopoietin (TSLP)